Curated chemical-gene interactions, Comparative Toxicogenomics Database
Organism: Homo sapiens

The compound results in increased expression of mRNA:
- CYP1A1, CYP1A2 (PMID 23419638)

The compound metabolite results in increased activity of protein:
- AHR (PMID 23735880)

The compound metabolite results in decreased activity of protein:
- CYP1A1 (PMID 23735880)

The compound metabolite results in increased expression of mRNA:
- CYP1A1 (PMID 23735880)

The compound results in decreased activity of protein:
- CYP1A1 (PMID 23419638)

Interactions in context:
- the compound binds to and results in increased activity of AHR protein (PMID 23419638)
- [the compound metabolite results in increased activity of AHR protein] which results in increased expression of CYP1A1 mRNA (PMID 23735880)
- the compound inhibits the reaction [lipopolysaccharide, Escherichia coli O111 B4 results in increased expression of CDH1 mRNA] (PMID 30753810)
- the compound inhibits the reaction [lipopolysaccharide, Escherichia coli O111 B4 results in increased expression of CDH1 protein] (PMID 30753810)
- the compound results in increased expression of and results in increased activity of CYP1A1 protein (PMID 23419638)
- the compound inhibits the reaction [lipopolysaccharide, Escherichia coli O111 B4 results in increased expression of ICAM1 mRNA] (PMID 30753810)
- the compound inhibits the reaction [lipopolysaccharide, Escherichia coli O111 B4 results in increased expression of ICAM1 protein] (PMID 30753810)
- the compound inhibits the reaction [lipopolysaccharide, Escherichia coli O111 B4 results in increased secretion of IL6 protein] (PMID 30753810)
- the compound inhibits the reaction [lipopolysaccharide, Escherichia coli O111 B4 results in increased phosphorylation of MAPK1 protein] (PMID 30753810)
- the compound inhibits the reaction [lipopolysaccharide, Escherichia coli O111 B4 results in increased phosphorylation of MAPK3 protein] (PMID 30753810)
- the compound inhibits the reaction [lipopolysaccharide, Escherichia coli O111 B4 results in increased phosphorylation of RELA protein] (PMID 30753810)
- the compound inhibits the reaction [lipopolysaccharide, Escherichia coli O111 B4 results in increased expression of TLR4 protein] (PMID 30753810)
- the compound inhibits the reaction [lipopolysaccharide, Escherichia coli O111 B4 results in increased secretion of TNF protein] (PMID 30753810)
- the compound inhibits the reaction [lipopolysaccharide, Escherichia coli O111 B4 results in increased expression of VCAM1 mRNA] (PMID 30753810)
- the compound inhibits the reaction [lipopolysaccharide, Escherichia coli O111 B4 results in increased expression of VCAM1 protein] (PMID 30753810)

Effects on cell and tissue processes:
- the compound inhibits the reaction [lipopolysaccharide, Escherichia coli O111 B4 results in increased cell-cell adhesion in response to extracellular stimulus], in Human Umbilical Vein Endothelial Cells (PMID 30753810)
- the compound metabolite affects cellular response to chemical stimulus, in Hep G2 Cells (PMID 23735880)
- the compound metabolite affects cellular response to chemical stimulus, in Intestines, Cell Line, Tumor (PMID 23735880)
- the compound inhibits the reaction [lipopolysaccharide, Escherichia coli O111 B4 results in increased neutrophil migration], in Human Umbilical Vein Endothelial Cells (PMID 30753810)
- the compound inhibits the reaction [lipopolysaccharide, Escherichia coli O111 B4 results in increased positive regulation of membrane permeability], in Human Umbilical Vein Endothelial Cells (PMID 30753810)
- the compound metabolite affects positive regulation of signal transduction, in Hep G2 Cells (PMID 23735880)
- the compound metabolite affects positive regulation of signal transduction, in Intestines, Cell Line, Tumor (PMID 23735880)
- the compound affects positive regulation of transcription initiation by RNA polymerase II, in Hep G2 Cells (PMID 23419638)
- the compound affects positive regulation of transcription initiation by RNA polymerase II, in Hepatocytes, Cells, Cultured (PMID 23419638)
- the compound affects signal transduction involved in regulation of gene expression, in Hep G2 Cells (PMID 23419638)
- the compound affects signal transduction involved in regulation of gene expression, in Hepatocytes, Cells, Cultured (PMID 23419638)

Compound: pelargonidin (MeSH C066957)
